A drug group

## Class
* Neuropsychiatric agent
* DG01658  Serotonin and norepinephrine reuptake inhibitor (SNRI)
* Metabolizing enzyme substrate
* DG01633  CYP3A/CYP3A4 substrate
* DG02913  CYP3A4 substrate
* DG02924  UGT substrate

The drug group described above: Desvenlafaxine
KEGG drug group DG00963

## Members
* D07793  Desvenlafaxine (INN)  <US>
* D02570  Desvenlafaxine succinate (USAN); Desvenlafaxine succinate hydrate (JAN)  <US>
* D11619  Desvenlafaxine succinate anhydrous

## Comment
* ATC code: N06AX23
